Antigens
Homo sapiens, Comparative Toxicogenomics Database, MeSH D000941

Antigens results in increased secretion of protein:
- IFNG, IL13 (PMID 16160912)

Interactions in context:
- [zafirlukast co-treated with Prednisone co-treated with Budesonide] inhibits the reaction [Antigens results in increased secretion of IFNG protein] (PMID 16160912)

Effects on cell and tissue processes:
- Antigens results in increased cell population proliferation, in T-Lymphocytes (PMID 1703987)
- IL2 protein inhibits the reaction [Tacrolimus inhibits the reaction [Antigens results in increased cell population proliferation]], in T-Lymphocytes (PMID 1703987)
- Tacrolimus inhibits the reaction [Antigens results in increased cell population proliferation], in T-Lymphocytes (PMID 1703987)
- Antigens results in increased histamine secretion mediated by immunoglobulin, in Basophils (PMID 7521712)
- Antigens results in increased histamine secretion mediated by immunoglobulin (PMID 1702263)
- Antigens results in increased histamine secretion mediated by immunoglobulin, in Nose (PMID 1707333, 2417477, 2431021)
- Ketotifen inhibits the reaction [Antigens results in increased histamine secretion mediated by immunoglobulin] (PMID 1702263)
- Salmeterol Xinafoate inhibits the reaction [Antigens results in increased histamine secretion mediated by immunoglobulin], in Basophils (PMID 7521712)
- Terfenadine inhibits the reaction [Antigens results in increased histamine secretion mediated by immunoglobulin], in Nose (PMID 7687510)
- Theophylline inhibits the reaction [Antigens results in increased histamine secretion mediated by immunoglobulin], in Nose (PMID 2417477, 2431021)
- [[Albendazole co-treated with Ivermectin co-treated with Diethylcarbamazine] results in increased secretion of Antigens] which results in increased positive regulation of inflammatory response to antigenic stimulus, in Blood (PMID 31557154)
- [[Albendazole co-treated with Ivermectin] results in increased secretion of Antigens] which results in increased positive regulation of inflammatory response to antigenic stimulus, in Blood (PMID 31557154)
- [Albendazole results in increased secretion of Antigens] which results in increased positive regulation of inflammatory response to antigenic stimulus, in Blood (PMID 31557154)
